3-hydroxy-3-methylglutaryl-CoA transporter (?, UniProt Z0Z000)

Organism: Arabidopsis thaliana

Function
3-hydroxy-3-methylglutaryl-CoA transporter is a predicted transporter localized to the mitochondria inner membrane that is theorized to import 3-hydroxy-3-methylglutaryl-CoA into the mitochondrial matrix from the cytosol.

Transport
3-Hydroxy-3-methylglutaryl-CoA: Cytosol => Mitochondrial Matrix; transporter in Mitochondrial Inner Membrane